Tulp4 (MGI:MGI:1916092)
GO-CAM causal activity model. Organism: Mus musculus.

Other statements:
- Tulp4 (located in cytoplasm) [PMID 11595174]